Lipoprotein biosynthesis (diacylglyceryl transfer) in Porphyromonas gingivalis (strain ATCC 33277 / DSM 20709 / CIP 103683 / JCM 12257 / NCTC 11834 / 2561)

Class: Protein modification

Member: Phosphatidylglycerol--prolipoprotein diacylglyceryl transferase, gene lgt (PGN_0829), UniProt B2RJ03, EC 2.5.1.145
  L-cysteinyl-[prolipoprotein] + a 1,2-diacyl-sn-glycero-3-phospho-(1'-sn-glycerol) = an S-1,2-diacyl-sn-glyceryl-L-cysteinyl-[prolipoprotein] + sn-glycerol 1-phosphate + H(+) [RHEA:56712]
  Location: Cell inner membrane; Multi-pass membrane protein
  Function: Catalyzes the transfer of the diacylglyceryl group from phosphatidylglycerol to the sulfhydryl group of the N-terminal cysteine of a prolipoprotein, the first step in the formation of mature lipoproteins.
  Evidence for the pathway: by sequence model
